NECTIN
Organism: Homo sapiens
Source: CellChatDB complex, pathway

Members (8):
- CADM3, CD226, NECTIN1, NECTIN2, NECTIN3, NECTIN4, PVR, TIGIT